Aspirin
Rattus norvegicus, Comparative Toxicogenomics Database, MeSH D001241

Aspirin results in increased expression of mRNA:
- Alas1, Bin1, Btg1, Ccnd1, Cds1, Cldn7, Cxcl6, Ddit3, Dusp6, Egr1, Entpd2, Fdft1, Fos, Fosl1, Fosl2, G0s2, Hspb1, Insig1, Junb, Kctd13, Mmp13, Mpzl1, Mt1a, Nppb, Plcd4, Plin2, Ppard, Ppp1r15a, Prnp, Pura, Tmem205, Ube2b (PMID 12800193)
- mt-Co1, Cyc1, mt-Nd1, Slc25a5 (PMID 8554334)
- Cd36, Cyp4a1 (PMID 18222077)
- ABCB1 (PMID 21900887)
- Ahr (PMID 18519978)
- Casp3 (PMID 30885738)
- Cyp2e1 (PMID 11752103)
- Defa5 (PMID 20043115)
- Gfap (PMID 22954530)
- Hbegf (PMID 18482463)
- Ptgs2 (PMID 12231391)
- Reg1a (PMID 14563943)

Aspirin results in decreased expression of mRNA:
- Aimp2, Cav1, Cd44, Enpp2, Gadd45a, Gja1, Hnf1a, Hnrnpa1, Hnrnpc, Mcm5, Mcm6, Mmp7, Myc, Naa15, Nolc1, Psat1, Sfpq, Tra2b (PMID 12800193)
- Asic1, Asic2, Asic3, Calca (PMID 11588175)
- Tgfa, Vegfa (PMID 12231391)
- Pparg (PMID 18222077)
- Tgfb1 (PMID 12566377)

Aspirin results in increased expression of protein:
- Gpt, Ifng, Il10, Il6 (PMID 19788892)
- Bax, Casp3, Mpo (PMID 30885738)
- Gstt1, Gstt2 (PMID 9729437)
- Il1b, Tnf (PMID 15024038)
- Pcna, Reg1a (PMID 14563943)
- ABCB1 (PMID 21900887)
- Cat (PMID 6845354)
- Hbegf (PMID 18482463)
- Nos2 (PMID 32295429)
- Ptgs2 (PMID 17595529)
- Sod2 (PMID 22653900)

Aspirin affects the expression of mRNA:
- Ccne1, Cd55, Dusp1, Dusp5, Fst, Id2, Nkx2-1, Nppb, Plaur, Spp1, Stxbp1, UGT1A6, Vdac1, Vegfa (PMID 12800193)

Aspirin results in decreased activity of protein:
- Asic3 (PMID 11588175)
- Cat (PMID 10528994)
- Lct (PMID 16382204)
- Nat1 (PMID 15796213)
- Si (PMID 18604318)

Aspirin binds to protein:
- Adk, Aldh1a1, Gsta2, Pygl (PMID 15236443)

Aspirin results in decreased expression of protein:
- Icam1, Nos2, Ptgs2, Vcam1 (PMID 16310244)

Aspirin results in increased activity of protein:
- Abcb1b (PMID 19840843)
- Lct (PMID 16855794)
- Pon1 (PMID 18519978)

Aspirin results in increased activity of mRNA:
- Apoa1, Pon1 (PMID 18519978)

Aspirin results in decreased activity of:
- Cat (PMID 17147060)
- Kng1 (PMID 1334751)

Aspirin results in decreased phosphorylation of protein:
- Chuk, Ikbkb (PMID 16310244)

Aspirin affects the expression of protein:
- Gsn, Ptgs1 (PMID 23533533)

Aspirin results in decreased localization of protein:
- Nfkb1, Rela (PMID 17259377)

Aspirin analog results in decreased activity of protein:
- Ggt1 (PMID 20171274)

Aspirin results in increased phosphorylation of protein:
- Gsk3b (PMID 12813129)

Aspirin analog results in increased expression of mRNA:
- Hmox1 (PMID 19100325)

Aspirin results in increased activity of:
- Lct (PMID 17147060)

Aspirin results in decreased degradation of protein:
- Nfkbia (PMID 16310244)

Aspirin results in increased expression of:
- Ptgs2 (PMID 16804302)

Interactions in context:
- [Aspirin results in increased expression of ABCB1 protein] which results in decreased uptake of Clopidogrel (PMID 21900887)
- Bee Venoms inhibits the reaction [Aspirin results in increased expression of BAX protein] (PMID 30885738)
- Ranitidine inhibits the reaction [Aspirin results in increased expression of BAX protein] (PMID 30885738)
- Aspirin inhibits the reaction [Azoxymethane results in increased expression of BCL2 mRNA] (PMID 20043115)
- Aspirin inhibits the reaction [Tartrazine results in increased expression of BCL2L1 mRNA] (PMID 31032366)
- Bee Venoms inhibits the reaction [Aspirin results in increased expression of CASP3 mRNA] (PMID 30885738)
- Bee Venoms inhibits the reaction [Aspirin results in increased expression of CASP3 protein] (PMID 30885738)
- Ranitidine inhibits the reaction [Aspirin results in increased expression of CASP3 mRNA] (PMID 30885738)
- Ranitidine inhibits the reaction [Aspirin results in increased expression of CASP3 protein] (PMID 30885738)
- Carvedilol inhibits the reaction [Aspirin results in decreased activity of CAT protein] (PMID 32295429)
- Aspirin inhibits the reaction [Oxaliplatin results in increased expression of CCL2 mRNA] (PMID 35574720)
- Aspirin inhibits the reaction [Glucose results in increased expression of CCN2 mRNA] (PMID 14586741)
- Aspirin inhibits the reaction [Streptozocin results in increased expression of CCN2 mRNA] (PMID 14586741)
- Aspirin inhibits the reaction [Tartrazine results in increased expression of CDK2 mRNA] (PMID 31032366)
- Aspirin inhibits the reaction [Tartrazine results in increased expression of CDKN1B mRNA] (PMID 31032366)
- Aspirin inhibits the reaction [Diethylhexyl Phthalate results in increased expression of CXCL8 protein] (PMID 36988346)
- Aspirin inhibits the reaction [Azoxymethane results in increased expression of FAS mRNA] (PMID 20043115)
- Aspirin inhibits the reaction [Azoxymethane results in increased expression of FASLG mRNA] (PMID 20043115)
- Aspirin inhibits the reaction [Streptozocin results in increased expression of FN1] (PMID 14586741)
- [lipopolysaccharide, Helicobacter pylori co-treated with Aspirin] results in increased expression of GAST protein (PMID 15024038)
- fucoidan inhibits the reaction [Aspirin results in increased expression of GPT protein] (PMID 19788892)
- apple polyphenol extract inhibits the reaction [Aspirin results in increased expression of HBEGF mRNA] (PMID 18482463)
- apple polyphenol extract inhibits the reaction [Aspirin results in increased expression of HBEGF protein] (PMID 18482463)
- fucoidan promotes the reaction [Aspirin results in increased expression of IFNG protein] (PMID 19788892)
- fucoidan promotes the reaction [Aspirin results in increased expression of IL10 protein] (PMID 19788892)
- Ampicillin inhibits the reaction [Aspirin promotes the reaction [Trinitrobenzenesulfonic Acid results in increased expression of IL1B mRNA]] (PMID 21893697)
- Ampicillin inhibits the reaction [Aspirin promotes the reaction [Trinitrobenzenesulfonic Acid results in increased expression of IL1B protein]] (PMID 21893697)
- Aspirin inhibits the reaction [Azoxymethane results in increased expression of IL1B mRNA] (PMID 20043115)
- Aspirin inhibits the reaction [Diethylhexyl Phthalate results in increased expression of IL1B protein] (PMID 36988346)
- Aspirin inhibits the reaction [[Lipopolysaccharides co-treated with TNF protein co-treated with IL1B protein] results in increased activity of NFKB1 protein] (PMID 11826407)
- Aspirin inhibits the reaction [[Lipopolysaccharides co-treated with TNF protein co-treated with IL1B protein] results in increased activity of RELA protein] (PMID 11826407)
- Aspirin promotes the reaction [Acetic Acid results in increased expression of IL1B protein] (PMID 11376495)
- Aspirin promotes the reaction [Trinitrobenzenesulfonic Acid results in increased expression of IL1B mRNA] (PMID 21893697)
- Aspirin promotes the reaction [Trinitrobenzenesulfonic Acid results in increased expression of IL1B protein] (PMID 21893697, 22039321)
- Carvedilol inhibits the reaction [Aspirin results in increased expression of IL1B protein] (PMID 32295429)
- lipopolysaccharide, Helicobacter pylori inhibits the reaction [Aspirin results in increased expression of IL1B protein] (PMID 15024038)
- Aspirin inhibits the reaction [Oxaliplatin results in increased expression of IL6 mRNA] (PMID 35574720)
- Aspirin inhibits the reaction [Oxaliplatin results in increased expression of IL6 protein] (PMID 35574720)
- Carvedilol inhibits the reaction [Aspirin results in increased expression of IL6 protein] (PMID 32295429)
- fucoidan inhibits the reaction [Aspirin results in increased expression of IL6 protein] (PMID 19788892)
- Aspirin inhibits the reaction [Azoxymethane results in decreased expression of LCN2 mRNA] (PMID 20043115)
- [Aspirin results in decreased activity of LCT protein] which results in decreased transport of Glucose (PMID 16382204)
- [lipopolysaccharide, Helicobacter pylori co-treated with Aspirin] results in increased expression of LEP protein (PMID 15024038)
- Aspirin inhibits the reaction [1,2-Dimethylhydrazine results in increased expression of MKI67 protein] (PMID 29031619)
- Aspirin inhibits the reaction [Tartrazine results in increased expression of MKI67 mRNA] (PMID 31032366)
- [Aspirin co-treated with Carbon Tetrachloride] results in increased expression of and results in increased cleavage of MMP13 protein (PMID 21360558)
- [Aspirin co-treated with Carbon Tetrachloride] results in increased expression of MMP2 protein (PMID 21360558)
- Aspirin inhibits the reaction [Azoxymethane results in increased expression of MMP3 mRNA] (PMID 20043115)
- Aspirin inhibits the reaction [Azoxymethane results in increased expression of MMP7 mRNA] (PMID 20043115)
- Aspirin inhibits the reaction [1,2-Dimethylhydrazine results in increased expression of MMP9 protein] (PMID 29031619)
- Aspirin promotes the reaction [Trinitrobenzenesulfonic Acid results in increased activity of MPO protein] (PMID 21893697, 22039321)
- Bee Venoms inhibits the reaction [Aspirin results in increased expression of MPO protein] (PMID 30885738)
- Ranitidine inhibits the reaction [Aspirin results in increased expression of MPO protein] (PMID 30885738)
- Ampicillin inhibits the reaction [Aspirin promotes the reaction [Trinitrobenzenesulfonic Acid results in increased expression of NOS2 mRNA]] (PMID 21893697)
- Aspirin promotes the reaction [Trinitrobenzenesulfonic Acid results in increased expression of NOS2 mRNA] (PMID 21893697)
- Carvedilol inhibits the reaction [Aspirin results in increased expression of NOS2 protein] (PMID 32295429)
- Ampicillin inhibits the reaction [Aspirin promotes the reaction [Trinitrobenzenesulfonic Acid results in increased expression of PTGS2 mRNA]] (PMID 21893697)
- apple polyphenol extract inhibits the reaction [Aspirin results in increased expression of PTGS2 mRNA] (PMID 18482463)
- apple polyphenol extract inhibits the reaction [Aspirin results in increased expression of PTGS2 protein] (PMID 18482463)
- [Aspirin co-treated with Hydrochloric Acid] results in increased expression of PTGS2 mRNA (PMID 9726391)
- Aspirin inhibits the reaction [Carbon Tetrachloride results in increased expression of PTGS2 protein] (PMID 21360558)
- Aspirin inhibits the reaction [Streptozocin results in increased expression of PTGS2 protein] (PMID 20223228)
- Aspirin promotes the reaction [Trinitrobenzenesulfonic Acid results in increased expression of PTGS2 mRNA] (PMID 21893697)
- Carvedilol inhibits the reaction [Aspirin results in increased expression of PTGS2 protein] (PMID 32295429)
- [Telmisartan co-treated with Aspirin] inhibits the reaction [Streptozocin results in increased expression of PTGS2 protein] (PMID 20223228)
- REG1A results in decreased susceptibility to Aspirin (PMID 14563943)
- Aspirin inhibits the reaction [Streptozocin results in increased expression of RELA protein] (PMID 20223228)
- [Telmisartan co-treated with Aspirin] inhibits the reaction [Streptozocin results in increased expression of RELA protein] (PMID 20223228)
- rebamipide promotes the reaction [Aspirin results in increased expression of SOD2 protein] (PMID 22653900)
- [Aspirin co-treated with Hydrochloric Acid] results in increased expression of TFF2 mRNA (PMID 9726391)
- [Aspirin co-treated with Hydrochloric Acid] results in increased expression of TGFA mRNA (PMID 9726391)
- Aspirin inhibits the reaction [Carbon Tetrachloride results in increased expression of TGFB1 protein] (PMID 21360558)
- Aspirin inhibits the reaction [Streptozocin results in increased expression of TGFB1 mRNA] (PMID 14586741)
- Ampicillin inhibits the reaction [Aspirin promotes the reaction [Trinitrobenzenesulfonic Acid results in increased expression of TNF mRNA]] (PMID 21893697)
- Ampicillin inhibits the reaction [Aspirin promotes the reaction [Trinitrobenzenesulfonic Acid results in increased expression of TNF protein]] (PMID 21893697)
- Aspirin inhibits the reaction [Azoxymethane results in increased expression of TNF mRNA] (PMID 20043115)
- Aspirin inhibits the reaction [Oxaliplatin results in increased expression of TNF mRNA] (PMID 35574720)
- Aspirin inhibits the reaction [Oxaliplatin results in increased expression of TNF protein] (PMID 35574720)
- Aspirin inhibits the reaction [Streptozocin results in increased expression of TNF protein] (PMID 20223228)
- Aspirin promotes the reaction [Acetic Acid results in increased expression of TNF protein] (PMID 11376495)
- Aspirin promotes the reaction [Trinitrobenzenesulfonic Acid results in increased expression of TNF mRNA] (PMID 21893697)
- Aspirin promotes the reaction [Trinitrobenzenesulfonic Acid results in increased expression of TNF protein] (PMID 22039321)
- Bee Venoms inhibits the reaction [Aspirin results in increased expression of TNF protein] (PMID 30885738)
- Carvedilol inhibits the reaction [Aspirin results in increased expression of TNF protein] (PMID 32295429)
- lipopolysaccharide, Helicobacter pylori inhibits the reaction [Aspirin results in increased expression of TNF protein] (PMID 15024038)
- Ranitidine inhibits the reaction [Aspirin results in increased expression of TNF protein] (PMID 30885738)
- [Telmisartan co-treated with Aspirin] inhibits the reaction [Streptozocin results in increased expression of TNF protein] (PMID 20223228)
- Aspirin inhibits the reaction [Azoxymethane results in increased expression of TNFRSF10B mRNA] (PMID 20043115)
- Aspirin inhibits the reaction [Azoxymethane results in increased expression of TNFSF10 mRNA] (PMID 20043115)
- UGT1A1 gene mutant form results in increased susceptibility to Aspirin (PMID 6776978)
- UGT1A1 protein mutant form results in increased susceptibility to Aspirin (PMID 3864191)
- Ampicillin inhibits the reaction [Aspirin promotes the reaction [Trinitrobenzenesulfonic Acid results in increased expression of VEGFA mRNA]] (PMID 21893697)
- Aspirin inhibits the reaction [1,2-Dimethylhydrazine results in increased expression of VEGFA protein] (PMID 29031619)
- Aspirin promotes the reaction [Trinitrobenzenesulfonic Acid results in increased expression of VEGFA mRNA] (PMID 21893697)

Effects on cell and tissue processes:
- Aspirin promotes the reaction [1,2-Dimethylhydrazine results in increased apoptotic process], in Colon, Cells (PMID 9484814)
- Aspirin results in decreased apoptotic process, in Retina, Capillaries, Cells (PMID 16306357)
- Aspirin results in decreased cell cycle, in Aorta, Thoracic, Muscle, Smooth, Vascular, Cells, Cultured (PMID 12566377)
- [Aspirin co-treated with Hydrochloric Acid] results in increased cell population proliferation, in Gastric Mucosa (PMID 9726391)
- Aspirin inhibits the reaction [manganese chloride results in decreased cell population proliferation], in Astrocytes, Cell Line, Tumor (PMID 21704098)
- Aspirin promotes the reaction [1,2-Dimethylhydrazine results in increased cell population proliferation], in Colon, Cells (PMID 9484814)
- Aspirin results in decreased cell population proliferation, in Aorta, Thoracic, Muscle, Smooth, Vascular, Cells, Cultured (PMID 12566377)
- TGFB1 affects the reaction [Aspirin results in decreased cell population proliferation], in Aorta, Thoracic, Muscle, Smooth, Vascular, Cells, Cultured (PMID 12566377)
- Aspirin inhibits the reaction [[Diethylhexyl Phthalate affects cholesterol metabolic process] which results in increased abundance of Cholesterol], in Liver, Cell Line (PMID 36988346)
- Aspirin inhibits the reaction [Paraquat results in decreased cytochrome-c oxidase activity], in Lung, Mitochondria (PMID 31348582)
- Aspirin results in increased detection of oxidative stress, in Gastric Mucosa (PMID 32295429)
- [Aspirin results in increased detection of oxidative stress] which results in increased abundance of 4-hydroxy-2-nonenal, in Gastric Mucosa (PMID 32295429)
- [Aspirin results in increased detection of oxidative stress] which results in increased abundance of Malondialdehyde, in Gastric Mucosa (PMID 32295429)
- [Aspirin results in increased detection of oxidative stress] which results in increased protein oxidation, in Gastric Mucosa (PMID 32295429)
- Carvedilol inhibits the reaction [[Aspirin results in increased detection of oxidative stress] which results in increased abundance of 4-hydroxy-2-nonenal], in Gastric Mucosa (PMID 32295429)
- Carvedilol inhibits the reaction [[Aspirin results in increased detection of oxidative stress] which results in increased abundance of Malondialdehyde], in Gastric Mucosa (PMID 32295429)
- Carvedilol inhibits the reaction [[Aspirin results in increased detection of oxidative stress] which results in increased protein oxidation], in Gastric Mucosa (PMID 32295429)
- Aspirin promotes the reaction [Gentamicins results in decreased glomerular filtration], in Kidney Cortex (PMID 4049389)
- Aspirin results in decreased glutathione biosynthetic process, in Stomach (PMID 30885738)
- Bee Venoms inhibits the reaction [Aspirin results in decreased glutathione biosynthetic process], in Stomach (PMID 30885738)
- Ranitidine inhibits the reaction [Aspirin results in decreased glutathione biosynthetic process], in Stomach (PMID 30885738)
- Aspirin affects glutathione metabolic process, in Gastric Mucosa (PMID 32295429)
- [Aspirin affects glutathione metabolic process] which results in decreased abundance of Glutathione, in Gastric Mucosa (PMID 32295429)
- [Aspirin co-treated with Carbon Tetrachloride] results in increased glutathione metabolic process, in Liver (PMID 21360558)
- [[Aspirin co-treated with Carbon Tetrachloride] results in increased glutathione metabolic process] which results in increased abundance of Glutathione, in Liver (PMID 21360558)
- Carvedilol inhibits the reaction [[Aspirin affects glutathione metabolic process] which results in decreased abundance of Glutathione], in Gastric Mucosa (PMID 32295429)
- Aspirin inhibits the reaction [Paraquat results in increased inflammatory response], in Lung (PMID 31348582)
- Aspirin results in increased leukocyte migration involved in inflammatory response, in Stomach (PMID 32295429)
- Carvedilol inhibits the reaction [Aspirin results in increased leukocyte migration involved in inflammatory response], in Stomach (PMID 32295429)
- Aspirin results in increased lipid catabolic process, in Stomach, Epithelial Cells, Cell Line (PMID 22653900)
- Aspirin results in increased lipid catabolic process, in Intestines, Epithelial Cells, Cell Line (PMID 22653900)
- Aspirin results in increased lipid catabolic process, in Stomach (PMID 30885738)
- Bee Venoms inhibits the reaction [Aspirin results in increased lipid catabolic process], in Stomach (PMID 30885738)
- Ranitidine inhibits the reaction [Aspirin results in increased lipid catabolic process], in Stomach (PMID 30885738)
- rebamipide inhibits the reaction [Aspirin results in increased lipid catabolic process], in Stomach, Epithelial Cells, Cell Line (PMID 22653900)
- rebamipide inhibits the reaction [Aspirin results in increased lipid catabolic process], in Intestines, Epithelial Cells, Cell Line (PMID 22653900)
- Aspirin inhibits the reaction [Carbon Tetrachloride results in increased lipid oxidation], in Liver (PMID 21360558)
- Aspirin inhibits the reaction [[Carbon Tetrachloride results in increased lipid oxidation] which results in increased abundance of Malondialdehyde], in Liver (PMID 21360558)
- Aspirin affects membrane lipid catabolic process, in Liver (PMID 7981976)
- Aspirin inhibits the reaction [Iron results in increased membrane lipid catabolic process], in Liver (PMID 7981976)
- Aspirin results in decreased membrane lipid catabolic process, in Nervous System (PMID 10624784)
- Aspirin results in decreased membrane lipid catabolic process, in Microsomes, Liver (PMID 2116696)
- Aspirin results in increased membrane lipid catabolic process, in Gastric Mucosa (PMID 21480106)
- Aspirin inhibits the reaction [Paraquat results in increased mitochondrial depolarization], in Lung, Mitochondria (PMID 31348582)
- Aspirin results in increased necrotic cell death, in Stomach (PMID 32295429)
- Aspirin affects nitric oxide metabolic process, in Stomach (PMID 32295429)
- [Aspirin affects nitric oxide metabolic process] which results in increased abundance of Nitrogen Oxides, in Stomach (PMID 32295429)
- Carvedilol inhibits the reaction [[Aspirin affects nitric oxide metabolic process] which results in increased abundance of Nitrogen Oxides], in Stomach (PMID 32295429)
- [triphenylphosphinesilver binds to Aspirin] which results in increased phosphatidylserine exposure on apoptotic cell surface, in Muscle, Smooth, Cell Line, Tumor (PMID 22552402)
- [triphenylphosphinesilver binds to Aspirin] which results in increased positive regulation of apoptotic DNA fragmentation, in Muscle, Smooth, Cell Line, Tumor (PMID 22552402)
- [triphenylphosphinesilver binds to Aspirin] which results in decreased positive regulation of cell population proliferation, in Muscle, Smooth, Cell Line, Tumor (PMID 22552402)
- Aspirin inhibits the reaction [Carbon Tetrachloride results in increased positive regulation of collagen biosynthetic process], in Liver (PMID 21360558)
- Aspirin inhibits the reaction [Carbon Tetrachloride results in increased positive regulation of protein import into nucleus], in Liver (PMID 21360558)
- Aspirin inhibits the reaction [[Carbon Tetrachloride results in increased positive regulation of protein import into nucleus] which affects the localization of RELA protein], in Liver (PMID 21360558)
- Aspirin results in decreased prostaglandin biosynthetic process, in Stomach (PMID 30885738)
- [Aspirin results in decreased prostaglandin biosynthetic process] which results in decreased abundance of Dinoprostone, in Stomach (PMID 30885738)
- Aspirin inhibits the reaction [Carrageenan results in increased prostaglandin production involved in inflammatory response], in Subcutaneous Tissue (PMID 10101034)
- Aspirin inhibits the reaction [Carrageenan results in increased prostaglandin production involved in inflammatory response], in Stomach (PMID 10101034)
- Aspirin inhibits the reaction [[Carrageenan results in increased prostaglandin production involved in inflammatory response] which results in increased secretion of Dinoprostone], in Subcutaneous Tissue (PMID 10101034)
- Aspirin inhibits the reaction [[Carrageenan results in increased prostaglandin production involved in inflammatory response] which results in increased secretion of Dinoprostone], in Stomach (PMID 10101034)
- Aspirin inhibits the reaction [[Paraquat affects reactive oxygen species biosynthetic process] which results in increased abundance of Reactive Oxygen Species], in Lung, Mitochondria (PMID 31348582)
- Aspirin results in increased regulation of blood pressure, in Cardiovascular System (PMID 6354535)
- Aspirin affects regulation of mitochondrial membrane potential, in Stomach, Epithelial Cells, Cell Line (PMID 22653900)
- Aspirin affects regulation of mitochondrial membrane potential, in Intestines, Epithelial Cells, Cell Line (PMID 22653900)
- rebamipide inhibits the reaction [Aspirin affects regulation of mitochondrial membrane potential], in Stomach, Epithelial Cells, Cell Line (PMID 22653900)
- rebamipide inhibits the reaction [Aspirin affects regulation of mitochondrial membrane potential], in Intestines, Epithelial Cells, Cell Line (PMID 22653900)
- Aspirin inhibits the reaction [Paraquat results in decreased succinate dehydrogenase (ubiquinone) activity], in Lung, Mitochondria (PMID 31348582)
- Aspirin results in decreased superoxide dismutase activity, in Stomach (PMID 30885738)
- Aspirin results in decreased superoxide dismutase activity, in Gastric Mucosa (PMID 32295429)
- Bee Venoms inhibits the reaction [Aspirin results in decreased superoxide dismutase activity], in Stomach (PMID 30885738)
- Carvedilol inhibits the reaction [Aspirin results in decreased superoxide dismutase activity], in Gastric Mucosa (PMID 32295429)
- Ranitidine inhibits the reaction [Aspirin results in decreased superoxide dismutase activity], in Stomach (PMID 30885738)
- Aspirin inhibits the reaction [[Diethylhexyl Phthalate affects triglyceride metabolic process] which results in increased abundance of Triglycerides], in Liver, Cell Line (PMID 36988346)
- Aspirin inhibits the reaction [Bradykinin results in increased vasoconstriction], in Arteries (PMID 2147865)
